Regulon: FixK regulon
Organism: Caulobacter sp. K31
Source: RegPrecise 3
Regulator type: Transcription factor
Regulation mode: activator (repressor)
Size: 23 genes in 5 operons
Method: comparative genomics reconstruction; positions are relative to the first gene's start codon
Biological process: Oxidative stress response; Nitrogen fixation
Effector: Oxygen
Regulator family: CRP
Regulator locus tag: Caul_0629, Caul_2457, Caul_2975
Regulog: FixK - Caulobacterales

Regulated operons:
Operon ctaC-ctaD-ctaB-ctaX-ctaG-ctaE
  Sites: ACGTTGATGTACGTCAAATC at -75 (score 4.3); GCCGTGAGGGATATGAAGGC at -42 (score 4.9)
  ctaC (Caul_4506): Cytochrome c oxidase polypeptide II (EC 1.9.3.1)
  ctaD (Caul_4505): Cytochrome c oxidase polypeptide I (EC 1.9.3.1)
  ctaB (Caul_4504): Heme O synthase, protoheme IX farnesyltransferase (EC 2.5.1.-) COX10-CtaB
  ctaX (Caul_4503): Hypothetical protein in cta-cyo gene cluster
  ctaG (Caul_4502): Cytochrome oxidase biogenesis protein Cox11-CtaG, copper delivery to Cox1
  ctaE (Caul_4501): Cytochrome c oxidase polypeptide III (EC 1.9.3.1)
Operon cydA-cydB-cydX
  Site: TCCTTGACACCAATCAAAGC at -92 (score 5.5)
  cydA (Caul_0634): Cytochrome d ubiquinol oxidase subunit I (EC 1.10.3.-)
  cydB (Caul_0635): Cytochrome d ubiquinol oxidase subunit II (EC 1.10.3.-)
  cydX (Caul_0636): CydX protein, presumably involved in maturation of CydAB complex
Operon hemN
  Site: GACTTGACGCGCGTCAAGGT at -64 (score 5.2)
  hemN (Caul_3872): Coproporphyrinogen III oxidase, oxygen-independent (EC 1.3.99.22)
Operon ccoN-ccoO-ccoQ-ccoP-ccoG-ccoH-ccoI-ccoS
  Site: GCTTTGACCCAAGTCAATTT at -69 (score 4.5)
  ccoN (Caul_2437): Cytochrome c oxidase subunit CcoN (EC 1.9.3.1)
  ccoO (Caul_2438): Cytochrome c oxidase subunit CcoO (EC 1.9.3.1)
  ccoQ (Caul_2439): Cytochrome c oxidase subunit CcoQ (EC 1.9.3.1)
  ccoP (Caul_2440): Cytochrome c oxidase subunit CcoP (EC 1.9.3.1)
  ccoG (Caul_2441): Type cbb3 cytochrome oxidase biogenesis protein CcoG, involved in Cu oxidation
  ccoH (Caul_2442): Type cbb3 cytochrome oxidase biogenesis protein CcoH
  ccoI (Caul_2443): Type cbb3 cytochrome oxidase biogenesis protein CcoI; Copper-translocating P-type ATPase (EC 3.6.3.4)
  ccoS (Caul_2444): Type cbb3 cytochrome oxidase biogenesis protein CcoS, involved in heme b insertion
Operon cydD-cydC-fixL-fixJ-fixK
  Sites: CCCTATAGACGCGTCAAGGC at -77 (score 4.1); GCTTTGATTGGTGTCAAGGA at -51 (score 5.5)
  cydD (Caul_0633): ATP-binding/permease protein CydD
  cydC (Caul_0632): ATP-binding/permease protein CydC
  fixL (Caul_0631): Two-component oxygen-sensor histidine kinase FixL
  fixJ (Caul_0630): Nitrogen fixation and oxygen response transcriptional regulator FixJ, LuxR family
  fixK (Caul_0629): Nitrogen fixation and oxygen response transcriptional regulator FixK, Crp family
